2 reactions in ModelSEED biochemistry, ordered through shared intermediates.

1. rxn15551 | trehalose 6-phosphate:phosphate beta-D-glucosyltransferase | Phosphate + Trehalose 6-phosphate <=> beta-D-Glucose 1-phosphate + beta-D-Glucose 6-phosphate | EC 2.4.1.216; dG'0 2.2 +/- 0.1 kcal/mol (openTECR)
2. rxn01967 | beta-D-Glucose 1-phosphate 1,6-phosphomutase | beta-D-Glucose 1-phosphate <=> beta-D-Glucose 6-phosphate | EC 5.4.2.6; dG'0 -1.7 +/- 0.6 kcal/mol (openTECR)

The MetaCyc pathway above is trehalose degradation III.
Classes: Trehalose Degradation; Sugar Degradation; Carbohydrate Degradation; Degradation/Utilization/Assimilation